7-Methylxanthosine (cpd15068) in ModelSEED biochemistry

formula C11H15N4O6, charge 1, mass 299.0; SMILES C[n+]1cn([C@@H]2O[C@H](CO)[C@@H](O)[C@H]2O)c2[nH]c(=O)[nH]c(=O)c21; InChIKey SYPRQIWERSQQNL-KQYNXXCUSA-O

KEGG C16352; MetaCyc 7-METHYLXANTHOSINE; ChEBI 49310

Formed in:
- S-Adenosyl-L-methionine + Xanthosine <=> S-Adenosyl-homocysteine + 7-Methylxanthosine (rxn07707, EC 2.1.1.158)
Consumed in:
- H2O + 7-Methylxanthosine <=> H+ + D-Ribose + 7-Methylxanthine (rxn07708, EC 3.2.2.25)
- H2O + 7-Methylxanthosine <=> H+ + 7-Methylxanthine + beta-D-Ribofuranose (rxn15707, EC 3.2.2.25)
- H2O + 7-Methylxanthosine <=> H+ + 7-Methylxanthine + RIBOSE (rxn24323, EC 3.2.2.25)